Marneral (cpd21425) in ModelSEED biochemistry

formula C30H50O, charge 0, mass 426.0; SMILES CC(C)=CCC/C(C)=C/CC/C(C)=C/CC[C@]1(C)[C@H](C)CCC(=C(C)C)[C@H]1CCC=O; InChIKey VNBRFEUEYRHQBM-OPEBEUCHSA-N

Synonyms: (+)-marneral; 3-{(1S,2R,3R)-2,3-dimethyl-6-(propan-2-ylidene)-2-[(3E,7E)-4,8,12-trimethyltrideca-3,7,11-trien-1-yl]cyclohexyl}propanal; Cyclohexanepropanal, 2,3-dimethyl-6-(1-methylethylidene)-2-[(3E,7E)-4,8,12-trimethyl-3,7,11-tridecatrien-1-yl]-, (1S,2R,3R)-

KEGG C20192; MetaCyc CPD-10285; ChEBI 63465

Formed in:
- Squalene 2,3-oxide => Marneral (rxn16751, EC 5.4.99.53)
Consumed in:
- O2 + Reduced flavin + Marneral <=> H2O + H+ + Flavin + 23-hydroxymarneral (rxn47408)